D-Glucosyl-D-mannose (cpd01902) in ModelSEED biochemistry

formula C12H22O11, charge 0, mass 342.0; SMILES OC[C@H]1O[C@@H](O[C@H]2[C@H](O)[C@H](O)C(O)O[C@@H]2CO)[C@H](O)[C@@H](O)[C@@H]1O; InChIKey GUBGYTABKSRVRQ-LNCRCTFVSA-N

Synonyms: 4-O beta-D-glucopyranosyl-D-mannose; 4-O-beta-D-glucopyranosyl-D-mannopyranose; beta-D-glucopyranosyl-(1->4)-D-mannopyranose; beta-D-glucosyl-(1->4)-D-mannopyranose; beta-D-glucosyl-(1->4)-D-mannose; beta-D-glucosyl-(1->4)-beta-D-mannose

KEGG C02964; MetaCyc CPD-221; ChEBI 47931

Formed in:
- CELB <=> D-Glucosyl-D-mannose (rxn01052, EC 5.1.3.11)
- alpha-Cellobiose <=> D-Glucosyl-D-mannose (rxn15205, EC 5.1.3.11)
- beta-Cellobiose <=> D-Glucosyl-D-mannose (rxn15206, EC 5.1.3.11)
- H2O [inside] + ATP [inside] + D-Glucosyl-D-mannose [outside] => ADP [inside] + Phosphate [inside] + H+ [inside] + D-Glucosyl-D-mannose [inside] (rxn18553, EC 3.6.3.18)
- D-Glucosyl-D-mannose [outside] <=> D-Glucosyl-D-mannose [inside] (rxn29404)
- H+ [outside] + D-Glucosyl-D-mannose [outside] <=> H+ [inside] + D-Glucosyl-D-mannose [inside] (rxn29577)